# ANGPT
Organism: Homo sapiens
Source: CellChatDB complex, pathway

Members (5):
ANGPT1, ANGPT2, PTPRB, TEK, TIE1